benzyloxycarbonyltyrosyl-valyl-alanyl-aspartic acid fluoromethyl ketone
Mus musculus, Comparative Toxicogenomics Database, MeSH C460579

Interactions in context:
- benzyloxycarbonyltyrosyl-valyl-alanyl-aspartic acid fluoromethyl ketone inhibits the reaction [[Air Pollutants results in increased abundance of Particulate Matter] which results in increased expression of CASP1 mRNA] (PMID 34029838)
- benzyloxycarbonyltyrosyl-valyl-alanyl-aspartic acid fluoromethyl ketone inhibits the reaction [[Air Pollutants results in increased abundance of Particulate Matter] which results in increased expression of CASP1 protein] (PMID 34029838)
- benzyloxycarbonyltyrosyl-valyl-alanyl-aspartic acid fluoromethyl ketone inhibits the reaction [perfluorodecanoic acid results in increased expression of FASN mRNA] (PMID 36423729)
- benzyloxycarbonyltyrosyl-valyl-alanyl-aspartic acid fluoromethyl ketone inhibits the reaction [[Air Pollutants results in increased abundance of Particulate Matter] which results in increased expression of GSDMD mRNA] (PMID 34029838)
- benzyloxycarbonyltyrosyl-valyl-alanyl-aspartic acid fluoromethyl ketone inhibits the reaction [[Air Pollutants results in increased abundance of Particulate Matter] which results in increased expression of GSDMD protein] (PMID 34029838)
- benzyloxycarbonyltyrosyl-valyl-alanyl-aspartic acid fluoromethyl ketone inhibits the reaction [Lipopolysaccharides results in increased expression of and results in increased secretion of HMGB1 protein] (PMID 29545090)
- benzyloxycarbonyltyrosyl-valyl-alanyl-aspartic acid fluoromethyl ketone inhibits the reaction [Lipopolysaccharides results in increased expression of HMGB1 mRNA] (PMID 29545090)
- benzyloxycarbonyltyrosyl-valyl-alanyl-aspartic acid fluoromethyl ketone inhibits the reaction [Ovalbumin results in increased expression of and results in increased secretion of HMGB1 protein] (PMID 29545090)
- benzyloxycarbonyltyrosyl-valyl-alanyl-aspartic acid fluoromethyl ketone inhibits the reaction [Ovalbumin results in increased expression of HMGB1 mRNA] (PMID 29545090)
- benzyloxycarbonyltyrosyl-valyl-alanyl-aspartic acid fluoromethyl ketone promotes the reaction [Glyburide inhibits the reaction [Lipopolysaccharides results in increased expression of HMGB1 protein]] (PMID 29545090)
- benzyloxycarbonyltyrosyl-valyl-alanyl-aspartic acid fluoromethyl ketone inhibits the reaction [perfluorodecanoic acid results in increased expression of HMGCS1 mRNA] (PMID 36423729)
- benzyloxycarbonyltyrosyl-valyl-alanyl-aspartic acid fluoromethyl ketone inhibits the reaction [Ovalbumin results in decreased expression of IFNG protein] (PMID 29545090)
- benzyloxycarbonyltyrosyl-valyl-alanyl-aspartic acid fluoromethyl ketone inhibits the reaction [Ovalbumin results in decreased expression of IL10 protein] (PMID 29545090)
- benzyloxycarbonyltyrosyl-valyl-alanyl-aspartic acid fluoromethyl ketone inhibits the reaction [Ovalbumin results in increased expression of IL13 protein] (PMID 29545090)
- benzyloxycarbonyltyrosyl-valyl-alanyl-aspartic acid fluoromethyl ketone inhibits the reaction [[Air Pollutants results in increased abundance of Particulate Matter] which results in increased expression of IL18 mRNA] (PMID 34029838)
- benzyloxycarbonyltyrosyl-valyl-alanyl-aspartic acid fluoromethyl ketone inhibits the reaction [[Air Pollutants results in increased abundance of Particulate Matter] which results in increased expression of IL18 protein] (PMID 34029838)
- benzyloxycarbonyltyrosyl-valyl-alanyl-aspartic acid fluoromethyl ketone inhibits the reaction [[Air Pollutants results in increased abundance of Particulate Matter] which results in increased expression of IL1B mRNA] (PMID 34029838)
- benzyloxycarbonyltyrosyl-valyl-alanyl-aspartic acid fluoromethyl ketone inhibits the reaction [Ovalbumin results in increased expression of IL22 protein] (PMID 29545090)
- benzyloxycarbonyltyrosyl-valyl-alanyl-aspartic acid fluoromethyl ketone inhibits the reaction [Ovalbumin results in increased expression of IL4 protein] (PMID 29545090)
- benzyloxycarbonyltyrosyl-valyl-alanyl-aspartic acid fluoromethyl ketone promotes the reaction [Glyburide inhibits the reaction [Ovalbumin results in increased expression of IL4 protein]] (PMID 29545090)
- benzyloxycarbonyltyrosyl-valyl-alanyl-aspartic acid fluoromethyl ketone inhibits the reaction [Ovalbumin results in increased expression of IL5 protein] (PMID 29545090)
- benzyloxycarbonyltyrosyl-valyl-alanyl-aspartic acid fluoromethyl ketone inhibits the reaction [[Air Pollutants results in increased abundance of Particulate Matter] which results in increased expression of NLRP3 mRNA] (PMID 34029838)
- benzyloxycarbonyltyrosyl-valyl-alanyl-aspartic acid fluoromethyl ketone inhibits the reaction [[Air Pollutants results in increased abundance of Particulate Matter] which results in increased expression of NLRP3 protein] (PMID 34029838)
- benzyloxycarbonyltyrosyl-valyl-alanyl-aspartic acid fluoromethyl ketone inhibits the reaction [perfluorodecanoic acid results in increased expression of SCD1 mRNA] (PMID 36423729)
- benzyloxycarbonyltyrosyl-valyl-alanyl-aspartic acid fluoromethyl ketone inhibits the reaction [perfluorodecanoic acid results in increased expression of SREBF1 mRNA] (PMID 36423729)

Effects on cell and tissue processes:
- benzyloxycarbonyltyrosyl-valyl-alanyl-aspartic acid fluoromethyl ketone inhibits the reaction [Ovalbumin results in increased IgE immunoglobulin complex, circulating], in Serum (PMID 29545090)
- benzyloxycarbonyltyrosyl-valyl-alanyl-aspartic acid fluoromethyl ketone inhibits the reaction [[Air Pollutants results in increased abundance of Particulate Matter] which results in increased leukocyte migration involved in inflammatory response], in Lung (PMID 34029838)
- benzyloxycarbonyltyrosyl-valyl-alanyl-aspartic acid fluoromethyl ketone inhibits the reaction [Ovalbumin results in increased leukocyte migration involved in inflammatory response], in Lung (PMID 29545090)
- benzyloxycarbonyltyrosyl-valyl-alanyl-aspartic acid fluoromethyl ketone inhibits the reaction [Ovalbumin results in increased leukocyte migration involved in inflammatory response], in Lung, Eosinophils (PMID 29545090)
- benzyloxycarbonyltyrosyl-valyl-alanyl-aspartic acid fluoromethyl ketone inhibits the reaction [Ovalbumin results in increased leukocyte migration involved in inflammatory response], in Lung, Lymphocytes (PMID 29545090)
- benzyloxycarbonyltyrosyl-valyl-alanyl-aspartic acid fluoromethyl ketone promotes the reaction [Glyburide inhibits the reaction [Ovalbumin results in increased leukocyte migration involved in inflammatory response]], in Lung (PMID 29545090)
- Glyburide promotes the reaction [benzyloxycarbonyltyrosyl-valyl-alanyl-aspartic acid fluoromethyl ketone inhibits the reaction [Ovalbumin results in increased leukocyte migration involved in inflammatory response]], in Lung (PMID 29545090)
- benzyloxycarbonyltyrosyl-valyl-alanyl-aspartic acid fluoromethyl ketone promotes the reaction [Ovalbumin results in increased mucus secretion], in Lung (PMID 29545090)
- benzyloxycarbonyltyrosyl-valyl-alanyl-aspartic acid fluoromethyl ketone inhibits the reaction [[Air Pollutants results in increased abundance of Particulate Matter] which results in increased pyroptosis], in Lung, Macrophages (PMID 34029838)
- benzyloxycarbonyltyrosyl-valyl-alanyl-aspartic acid fluoromethyl ketone inhibits the reaction [[Ovalbumin results in decreased regulatory T cell differentiation] which results in decreased expression of FOXP3 protein], in Lung (PMID 29545090)
- benzyloxycarbonyltyrosyl-valyl-alanyl-aspartic acid fluoromethyl ketone inhibits the reaction [[Ovalbumin results in increased T-helper 17 cell differentiation] which results in increased expression of IL17A protein], in Lung (PMID 29545090)
- benzyloxycarbonyltyrosyl-valyl-alanyl-aspartic acid fluoromethyl ketone inhibits the reaction [[Ovalbumin results in decreased T-helper 1 cell differentiation] which results in decreased expression of IFNG protein], in Lung (PMID 29545090)
- benzyloxycarbonyltyrosyl-valyl-alanyl-aspartic acid fluoromethyl ketone promotes the reaction [Glyburide inhibits the reaction [[Ovalbumin results in decreased T-helper 1 cell differentiation] which results in decreased expression of IFNG protein]], in Lung (PMID 29545090)
- Glyburide promotes the reaction [benzyloxycarbonyltyrosyl-valyl-alanyl-aspartic acid fluoromethyl ketone inhibits the reaction [[Ovalbumin results in decreased T-helper 1 cell differentiation] which results in decreased expression of IFNG protein]], in Lung (PMID 29545090)
- benzyloxycarbonyltyrosyl-valyl-alanyl-aspartic acid fluoromethyl ketone inhibits the reaction [[Ovalbumin results in increased T-helper 2 cell differentiation] which results in increased expression of IL4 protein], in Lung (PMID 29545090)
- benzyloxycarbonyltyrosyl-valyl-alanyl-aspartic acid fluoromethyl ketone inhibits the reaction [[perfluorodecanoic acid affects triglyceride metabolic process] which results in increased abundance of Triglycerides], in 3T3-L1 Cells, Adipocytes, Intracellular Space (PMID 36423729)
